Type: protein
Organism: Homo sapiens

Targets:
1. [this protein] up-regulates the activity of FEZ1 by polyubiquitination. PMID 15466860
2. [this protein] destabilizes ATXN3 by polyubiquitination. PMID 14749733
3. [this protein] destabilizes PTTG1 by polyubiquitination. PMID 15611659
4. [this protein] destabilizes TP53 by polyubiquitination. PMID 21317885
5. [this protein] destabilizes MAPT by ubiquitination. PMID 34078905

Regulator: UBE4B
Identifier: O95155
Protein name: Ubiquitin conjugation factor E4 B